GAP43
Type: protein
Organism: Homo sapiens
Identifier: P17677
Protein name: Neuromodulin

Curated causal relations that act on it:
- ANKRD11 (Ankyrin repeat domain-containing protein 11) increases the expression of GAP43 by transcriptional regulation.
  Evidence (PMID 29274743; Mus musculus, brain): Neurite growth-related genes such as Trkb, Bdnf, Gap43, Coronin 1B, and Rab13 are downregulated in ANKRD11-deficient neurons.
- NfKb-p65/p50 (complex: NFKB1, RELA) increases the expression of GAP43 by transcriptional regulation.
  Evidence (PMID 26865625; Rattus norvegicus): In this study, we demonstrated for the first time that growth-associated protein 43 (GAP43), a well known growth cone protein that promotes axonal regeneration, can be induced in rat brain astrocytes by the proinflammatory endotoxin lipopolysaccharide via both nuclear factor-κB and signal transducer and activator of transcription 3-mediated transcriptional activation.
- STAT3 (Signal transducer and activator of transcription 3) increases the expression of GAP43 by transcriptional regulation.
  Evidence (PMID 26865625; Rattus norvegicus, astrocyte): In this study, we demonstrated for the first time that growth-associated protein 43 (GAP43), a well known growth cone protein that promotes axonal regeneration, can be induced in rat brain astrocytes by the proinflammatory endotoxin lipopolysaccharide via both nuclear factor-κB and signal transducer and activator of transcription 3-mediated transcriptional activation.
- LYPLA2 (Acyl-protein thioesterase 2) destabilizes GAP43 by deacetylation at Cys3 (cCMRRTKQ), Cys4 (cMRRTKQV).
  Evidence (PMID 21152083; Homo sapiens, HeLa cell): Acyl-protein thioesterase 2 catalyzes the deacylation of peripheral membrane-associated GAP-43. In this work, we investigated the deacylation of growth-associated protein-43 (GAP-43), a dually acylated protein at cysteine residues 3 and 4. Thus, the results demonstrate that APT-2 is the protein thioesterase involved in the acylation/deacylation cycle operating in GAP-43 subcellular distribution.we demonstrated that the reduction in the protein level was abrogated when cells were also treated with proteasome inhibitors (chloroquine, MG132 and lactacystin) which strongly suggest that GAP-43 deacylation is an early and necessary step for its later ubiquitination and degradation by the proteasome. In addition, it also suggests that acyl-protein thioesterase levels not only regulate palmitate turnover but also global protein turnover of GAP-43.
- CSNK2A1 (Casein kinase II subunit alpha) acts, with unknown effect, on GAP43 by phosphorylation at Ser202 (PPTETGEsSQAEENI), Ser203 (PTETGESsQAEENIE).
  Evidence (PMID 1828073; in vitro): Two serines located in the C-terminal end of neuromodulin, Ser-192 and Ser-193, were identified as the major casein kinase II phosphorylation sites.
  Evidence (PMID 1828073; in vitro): Phosphorylation of neuromodulin (GAP-43) by casein kinase II. Identification of phosphorylation sites and regulation by calmodulin. 
- PRKCB (Protein kinase C beta type) acts, with unknown effect, on GAP43 by phosphorylation at Ser41 (AATKIQAsFRGHITR).
  Evidence (PMID 2140056; in vitro): We conclude that serine-41 is the protein kinase C phosphorylation site of neuromodulin and that phosphorylation of this amino acid residue blocks binding of calmodulin to neuromodulin.